Class: enzyme

Ligands:
- Approved drug: (-)-adrenaline (activator, activation; human; KA 90 nM; PMID 17127057)
- Approved drug: acetazolamide (inhibitor, inhibition; pKi 6.6; human; PMID 15546717, 15686894, 20605094)
- Approved drug: brinzolamide (inhibitor, inhibition; pKi 4.3; human; PMID 23965175)
- Approved drug: chlorthalidone (inhibitor, inhibition; pKi 6.5; human)
- Approved drug: diclofenamide (inhibitor, inhibition; pKi 5.9-7.1; human; PMID 17125255, 15686894)
- Approved drug: dorzolamide (inhibitor, inhibition; pKi 4.3; human; PMID 15686894)
- Approved drug: ethoxzolamide (inhibitor, inhibition; pKi 5.3-7.6; human; PMID 15686931, 15686894)
- Approved drug: methazolamide (inhibitor, inhibition; pKi 7.3-7.5; human; PMID 16039848, 15686894)
- Approved drug: methocarbamol (inhibitor, inhibition; pKi 7.6; human; PMID 17125255)
- Approved drug: sulpiride (inhibitor, inhibition; pKi 5.9; human; PMID 15686894)
- Approved drug: topiramate (inhibitor, inhibition; pKi 6.6; human; PMID 15686894)
- Approved drug: zonisamide (inhibitor, inhibition; pKi 7.2; human; PMID 23965175)
- L-histidine (activator, activation; human; PMID 16807956)
- histamine (activator, activation; human; KA of 2100 nM.; PMID 30928874)
- SLC-0111 (inhibitor, inhibition; pKi 5.3; human; PMID 26233435)
- benzolamide (inhibitor, inhibition; pKi 7.8; human; PMID 15686894)
- compound 11 [PMID: 41150938] (inhibitor, inhibition; pKi 6.8; human; PMID 41150938)
- compound 5a [PMID: 31287314] (inhibitor, inhibition; pKi 6.1; human; PMID 31287314)
- compound 5b  [PMID: 31287314] (inhibitor, inhibition; pKi 6.1; human; PMID 31287314)
- gallic acid (inhibitor, inhibition; pKi 5.5; human; PMID 20185318)
- indisulam (inhibitor, inhibition; pKi 7.5; human; PMID 23965175)

Target: carbonic anhydrase 1
Family: Carbonic anhydrases
Genes: human CA1; mouse Ca1; rat Ca1